EC 3.2.2.6, NAD(P)+ nucleosidase (SABIO-RK enzyme)
Other names: NAD(P)+ glycohydrolase; nicotinamide adenine dinucleotide (phosphate) nucleosidase; triphosphopyridine nucleotidase; NAD(P) nucleosidase; NAD(P)ase; nicotinamide adenine dinucleotide (phosphate) glycohydrolase
Class: Hydrolases > Glycosidases > Hydrolysing N-glycosyl compounds

Reactions measured:
- NAD+ + H2O <-> Nicotinamide + ADPribose
- H2O + NADP+ <-> ADPribose 2'-phosphate + Nicotinamide
- H2O + Nicotinamide hypoxanthine dinucleotide <-> Nicotinamide + IDPribose
- H2O + Nicotinamide guanine dinucleotide <-> Nicotinamide + GDPribose
- H2O + 3-Acetylpyridine-adenine dinucleotide <-> ADPribose + 3-Acetylpyridine
- H2O + thio-NAD+ <-> ADPribose + Thionicotinamide
- H2O + Nicotinamide hypoxanthine dinucleotide phosphate <-> Nicotinamide + IDPribose 2'-phosphate
- H2O + 3'-NADP+ <-> Nicotinamide + ADPribose 3'-phosphate
- H2O + 2',3'-Cyclic NADP <-> Nicotinamide + ADPribose 2',3'-cyclic phosphate